Type: complex
Organism: Homo sapiens

Targets:
- [this complex] destabilizes ACLY by binding. PMID 27664236
- [this complex] up-regulates the activity of AURKA by monoubiquitination. PMID 23213400
- [this complex] up-regulates the activity of MACROH2A1 by monoubiquitination. PMID 15897469
- [this complex] up-regulates the activity of SEC31A by monoubiquitination. PMID 22358839
- [this complex] up-regulates the activity of SEC31B by monoubiquitination. PMID 22358839
- [this complex] down-regulates the activity of PLK1 by monoubiquitination at Lys492. PMID 23455478
- [this complex] up-regulates the activity of AURKB by polyubiquitination. PMID 17543862
- [this complex] up-regulates the activity of LNPK by polyubiquitination. PMID 32433973
- [this complex] destabilizes BECN1 by polyubiquitination. PMID 26687681
- [this complex] destabilizes CCNE1 by polyubiquitination. PMID 24145166
- [this complex] destabilizes CEBPB by polyubiquitination. PMID 25303533
- [this complex] destabilizes CEBPD by polyubiquitination. PMID 25303533
- [this complex] destabilizes CEP97 by polyubiquitination. PMID 30404837
- [this complex] destabilizes DVL1 by polyubiquitination. PMID 16547521
- [this complex] destabilizes EIF4EBP1 by polyubiquitination. PMID 22578813
- [this complex] destabilizes GRIK2 by polyubiquitination. PMID 17062563
- [this complex] destabilizes INF2 by polyubiquitination at Lys345, Lys682, Lys636, Lys982, Lys612, Lys666, Lys673. PMID 28448495
- [this complex] destabilizes PDE5A by polyubiquitination. PMID 30896450
- [this complex] destabilizes PGAM5 by polyubiquitination. PMID 17046835
- [this complex] destabilizes PIK3C3 by polyubiquitination. PMID 26687681
- [this complex] destabilizes PIK3R2 by polyubiquitination. PMID 23604317
- [this complex] destabilizes PPP2R5B by polyubiquitination. PMID 23135275
- [this complex] destabilizes RBBP8 by polyubiquitination. PMID 27561354
- [this complex] destabilizes TCHP by polyubiquitination. PMID 25270598
- [this complex] destabilizes TUT1 by polyubiquitination. PMID 29032201
- [this complex] destabilizes ULK1 by polyubiquitination. PMID 26687681
- [this complex] destabilizes WNK1 by polyubiquitination. PMID 23838290
- [this complex] destabilizes WNK2 by polyubiquitination. PMID 23838290
- [this complex] destabilizes WNK3 by polyubiquitination. PMID 23838290
- [this complex] destabilizes WNK4 by polyubiquitination. PMID 23453970, PMID 23838290
- [this complex] up-regulates the activity of BMI1 by ubiquitination. PMID 15897469
- [this complex] up-regulates the activity of EB1/MLL by ubiquitination. PMID 27641145
- [this complex] destabilizes DEK by ubiquitination at Lys371, Lys57, Lys344, Lys349, Lys284, Lys137, Lys331, Lys84. PMID 25278611
- [this complex] destabilizes RAPSN by ubiquitination. PMID 19158078
- [this complex] destabilizes WNK1 by ubiquitination. PMID 23387299

Regulator: Cullin 3-RBX1-Skp1
Identifier: SIGNOR-C526
Members: RBX1, SKP1, CUL3